Organism: Homo sapiens
Source: CORUM
Cell line: HEK293 cells
Purification: anti tag coimmunoprecipitation
Reference: PMID 29440514

Subunits (3):
- RAB11A (RAB11A, member RAS oncogene family): Ras-related protein Rab-11A
- RAB11FIP5 (RAB11 family interacting protein 5): Rab11 family-interacting protein 5
- SLAMF1 (signaling lymphocytic activation molecule family member 1): Signaling lymphocytic activation molecule

Complex: RAB11A-RAB11FIP5-SLAMF1 complex
SLAMF1 functions as regulator of TLR4-mediated signaling from phagosomes. By interacting with the TRAM adapter RAB11a and class I FIPs (FIP1, FIP2, FIP5) TRAM is recruited to the TLR4-TRAM-TRIF complex (CORUM-ID:1714)
Synonyms: SLAMF1-RAB11A-RAB11FIP5; SLAMF1-RAB11a-FIP5 complex
Functions: pattern recognition receptor signaling pathway; vesicle-mediated transport; positive regulation of type I interferon production; positive regulation of interferon-beta production; regulation of MyD88-independent toll-like receptor signaling pathway; regulation of toll-like receptor 4 signaling pathway; defense response to bacterium; innate immune response; regulation of vesicle-mediated transport; regulation of endocytic recycling
